Candidate Homo sapiens genes, from OCR of the figure and alias matching: KLK3, SH2B2, ATP8A2, WDTC1, DECR1, REG3A, ASAP2, MRPS30, PAPOLA, PDAP1, TUSC2, ASAP1

Caption: Sulfur metabolism pathway in S. cerevisiae. Sulfite reductase is a key enzyme for sulfide production in the cell. The primary substrate may be sulfate or sulfite.
Paper: Shortening the sulfur cell cycle by a green approach for bio-production of extracellular metalloid-sulfide nanoparticles. Farnoush Asghari-Paskiabi, et al. Sci Rep. 2023;13:4723. PMC10036537, F1
Pathway figure: Shortening the sulfur cell cycle by a green approach for bio-production of extracellular metalloid-sulfide nanoparticles
